Cholesterol is converted to pregnenolone by cytochrome P450scc inside steroidogenic mitochondria
Vaginal progesterone in risk reduction of preterm birth in women with short cervix in the midtrimester of pregnancy. Meena Khandelwal. Int J Womens Health. 2012;4:481-490. PMC3469232, F1

Cholesterol is converted to pregnenolone by cytochrome P450scc inside steroidogenic mitochondria. The transport of cholesterol across the mitochondrial membranes is a limiting step, and it involves the transport protein (TSPO). Ligands of TSPO can stimulate the passage of cholesterol into the mitochondria and, as a consequence, the synthesis of pregnenolone. The conversion of pregnenolone to progesterone by different isoforms of the 3β-hydroxysteroid dehydrogenase (3β-HSD) also takes place inside the mitochondria or within the cytoplasm.Notes: Progesterone regulates gene transcription by binding to intracellular receptors (PR), which interact as dimers with DNA progesterone-response elements (PREs). In addition, PR can also directly interact with extranuclear signaling proteins of the Src/Ras/Erk pathway. At the level of the plasma membrane, progesterone binds to the recently identified membrane receptors of progesterone (mPR, comprising a, b, and g isoforms), progesterone receptor membrane component 1 (PGRMC1, the former protein 25Dx) and the s1 receptor. Major signal transduction pathways which have been shown to be activated by the mPRs are ERK and p38. The mPRs also inhibit adenylate cyclase (AC), and as a consequence the protein kinase A (PKA) pathway, and they stimulate Ca2+ release from internal stores. Likewise, PGRMC1 and s1 receptors increase intracellular Ca2+ release. Both receptors are also located on membranes inside the cytoplasm, but they may translocate from them to the plasma membrane. In addition, PGRMC1 has been shown to activate protein kinase G (PKG), and s1 receptors function as amplifiers of ion channels (eg, voltage-gated K+ channels). Progesterone also activates γ-aminobutyric acid type A (GABAA) receptors via its metabolite allopregnanolone. Copyright © 2008, Elsevier. Reproduced with permission from Schumacher M, Sitruk-Ware R, De Nicola AF. Progesterone and progestins: neuroprotection and myelin repair. Curr Opin Pharmacol. 2008;8:740–746.Abbreviation: 5αDHP, 5α dihydroprogesterone.

Candidate Homo sapiens genes, from OCR of the figure and alias matching: TSPO, PGRMC1, SRC
